Relations of Homo sapiens RPLP0 in Comparative Toxicogenomics Database, through Pathway Commons
Pathway Commons computed the links between genes from records about chemicals. Many just mean that two genes share a chemical or a treatment in the cited papers.

RPLP0 has its expression controlled by INS [PMID 28628672].
RPLP0 has its state changed by AQP7 [PMID 11972053, 32406909]; AQP9 [PMID 11972053, 19341753, 32406909]; AS3MT [PMID 28537708, 32406909]; CTSL [PMID 23968587, 32406909]; FLOT1 [PMID 22669515, 25895662]; FLOT2 [PMID 22669515, 25895662]; GSTO1 [PMID 16930657, 32406909]; OGA; PNP [PMID 12928150, 19248796, 32406909]; SLCO1B1 [PMID 16479312, 32406909].
RPLP0 is affected by 17beta-estradiol [PMID 11179685]; 2,3,7,8-tetrachlorodibenzodioxine [PMID 11179685]; 3,3'-diindolylmethane [PMID 11179685]; 3-isobutyl-1-methyl-7H-xanthine [PMID 28628672]; 4,4'-sulfonyldiphenol [PMID 28628672]; 5-aza-2'-deoxycytidine [PMID 19294695]; Arsenic [PMID 25110733]; Arsenic Trioxide [PMID 20458559, 25419056]; Bisphenol B [PMID 34186270]; FR900359 [PMID 37730182]; all-trans-retinoic acid [PMID 33167477]; arsenite(3-) [PMID 32406909]; atrazine [PMID 22378314, 25929836]; bisphenol A [PMID 24909818, 28628672, 30816183, 30903817, 34186270]; bisphenol F [PMID 34186270]; bufalin [PMID 23091618]; cadmium atom [PMID 33040242]; chloropicrin [PMID 26352163, 28476498]; copper(II) oxide [PMID 25470785]; copper(II) sulfate [PMID 19549813]; dexamethasone [PMID 28628672]; disodium selenite [PMID 18175754]; enzyme inhibitor [PMID 23301498]; geldanamycin [PMID 30166341]; indometacin [PMID 28628672].
RPLP0 is affected by ivermectin [PMID 32959892]; perfluorohexanesulfonic acid [PMID 25812627]; perfluorononanoic acid [PMID 25812627]; perfluorooctane-1-sulfonic acid [PMID 25812627]; perfluorooctanoic acid [PMID 25812627]; ribonucleotide; silicon dioxide [PMID 25895662]; sodium arsenite [PMID 30528433]; tanespimycin [PMID 31370342]; titanium dioxide [PMID 30910687]; trichostatin A [PMID 19294695]; troglitazone [PMID 16893617].
RPLP0 is in a complex with G3BP1.